palmitate biosynthesis II (type II fatty acid synthase)

Organism: Escherichia coli K-12 MG1655
Source: EcoCyc 27.1

Steps:
1. an acetoacetyl-[acp] + NADPH + H+ => a (R)-3-hydroxybutanoyl-[acp] + NADP+ (EC 1.1.1.100; RXN-9514)
   enzyme: acetoacetyl-[acp] reductase, encoded by fabG (b1093); inhibited by Ca2+, Mg2+, (-)-epigallocatechin-3-O-gallate, trans-5-O-caffeoyl-D-quinate; evidence: experimental, PMID 14527946, 7592873. Note: FabG activity was assayed using an ACP-dependent gel reconstitution assay that measured the formation of β-hydroxybutyryl-ACP ((R)-3-hydroxybutanoyl-[acp]). The reaction mixture included ACP, malonyl-CoA, radiolabeled acetyl-CoA, NADPH, purified FabD, purified FabH, and purified FabG. The substrate was generated using FabD to to transfer the malonyl group from CoA to ACP, and FabH to condense acetyl-CoA and malonyl-ACP to produce β-ketobutyryl-ACP (acetoacetyl-ACP) [PMID 14527946].  FabG was also able to utilize β-ketobutyryl-CoA (acetoacetyl-CoA) as substrate in an ACP-independent spectrophotometric assay that measures the disappearance of NADPH. However, the enzyme was less active than with its normal substrate β-ketobutyryl-ACP (acetoacetyl-ACP). Inhibition by free ACP was demonstrated using this assay [PMID 14527946, 15133034]. Using acetoacetyl-CoA as substrate, several cinnamic acid esters were found to inhibit the enzyme [PMID 18977209].  An in vitro assay was developed using ethyl acetoacetate as an alternative substrate and its kinetics were characterized [PMID 18201766]. Using this substrate, trans-5-O-caffeoyl-D-quinate (chlorogenic acid) was shown to be a competitive inhibitor with respect to NADPH [PMID 16540431].
2. a (R)-3-hydroxybutanoyl-[acp] => H2O + a crotonyl-[acp] (EC 4.2.1.59; 4.2.1.58-RXN)
   enzyme: (3R)-3-hydroxybutanoyl-[acyl-carrier protein] dehydratase, encoded by fabZ (b0180); evidence: experimental, PMID 8910376. Note: The enzyme has broad substrate specificity. The reaction was shown to be reversible in an in vitro fatty acid biosynthesis system, but addition of FabI favored completion of the fatty acid elongation cycle [PMID 7592873] (see pathway fatty acid elongation -- saturated).
3. a crotonyl-[acp] + NADH + H+ => a butyryl-[acp] + NAD+ (EC 1.3.1.9; RXN-9657)
   enzyme: crotonyl-[acyl-carrier-protein] reductase, encoded by fabI (b1288); inhibited by palmitoyl-CoA; Km a crotonyl-[acp] 22 µM; evidence: experimental, PMID 8119879. Note: Inhibition by palmitoyl-CoA has been demonstrated [PMID 9022698] but its physiological significance has been questioned due to the detergent properties of palmitoyl-CoA (see citation above).
4. a butyryl-[acp] + a malonyl-[acp] + H+ => a 3-oxo-hexanoyl-[acp] + CO2 + a holo-[acyl-carrier protein] (EC 2.3.1.179, 2.3.1.41; RXN-9516)
   enzyme: β-ketohexanoyl-[acp] synthase, encoded by fabB (b2323); evidence: experimental, PMID 8910376
5. a 3-oxo-hexanoyl-[acp] + NADPH + H+ => an (R)-3-hydroxyhexanoyl-[acp] + NADP+ (EC 1.1.1.100; RXN-9518)
   no enzyme is linked to this step in the database
6. an (R)-3-hydroxyhexanoyl-[acp] => a trans hex-2-enoyl-[acp] + H2O (EC 4.2.1.59; RXN-9520)
   enzyme: (3R)-3-hydroxyhexanoyl-[acyl-carrier protein] dehydratase, encoded by fabZ (b0180); evidence: experimental, PMID 8910376. Note: The enzyme has broad substrate specificity. The reaction was shown to be reversible in an in vitro fatty acid biosynthesis system, but addition of FabI favored completion of the fatty acid elongation cycle [PMID 7592873] (see pathway fatty acid elongation -- saturated).
7. a trans hex-2-enoyl-[acp] + NADH + H+ => a hexanoyl-[acyl-carrier-protein] + NAD+ (EC 1.3.1.9; RXN-9658)
   enzyme: hexanoyl-[acyl-carrier-protein] reductase, encoded by fabI (b1288); evidence: experimental, PMID 8119879
8. a hexanoyl-[acyl-carrier-protein] + a malonyl-[acp] + H+ => a 3-oxo-octanoyl-[acp] + CO2 + a holo-[acyl-carrier protein] (EC 2.3.1.179, 2.3.1.41; RXN-9523)
   enzyme: β-ketooctanoyl-[acp] synthase, encoded by fabB (b2323); evidence: experimental, PMID 8910376, 9013860
9. a 3-oxo-octanoyl-[acp] + NADPH + H+ => a (R)-3-hydroxyoctanoyl-[acp] + NADP+ (EC 1.1.1.100; RXN-9524)
   no enzyme is linked to this step in the database
10. a (R)-3-hydroxyoctanoyl-[acp] => a trans oct-2-enoyl-[acp] + H2O (EC 4.2.1.59; 4.2.1.59-RXN)
   enzyme: (3R)-3-hydroxyoctanoyl-[acyl-carrier protein] dehydratase, encoded by fabZ (b0180); evidence: experimental, PMID 8910376. Note: The enzyme has broad substrate specificity. The reaction was shown to be reversible in an in vitro fatty acid biosynthesis system, but addition of FabI favored completion of the fatty acid elongation cycle [PMID 7592873] (see pathway fatty acid elongation -- saturated).
11. a trans oct-2-enoyl-[acp] + NADH + H+ => an octanoyl-[acp] + NAD+ (EC 1.3.1.9; RXN-9659)
   enzyme: octanoyl-[acyl-carrier-protein] reductase, encoded by fabI (b1288); inhibited by (-)-epigallocatechin-3-O-gallate (competitive); evidence: experimental, PMID 8119879. Note: Epigallocatechin gallate was a competitive inhibitor with respect to NADH. The substrate for the inhibiton assay was trans-2-octanoyl-N-acetylcysteamine [PMID 15133034].
12. an octanoyl-[acp] + a malonyl-[acp] + H+ => a 3-oxo-decanoyl-[acp] + CO2 + a holo-[acyl-carrier protein] (EC 2.3.1.179, 2.3.1.41; RXN-9527)
   enzyme: β-ketodecanoyl-[acp] synthase, encoded by fabB (b2323); evidence: experimental, PMID 8910376, 9013860
13. a 3-oxo-decanoyl-[acp] + NADPH + H+ => an (R)-3-hydroxydecanoyl-[acp] + NADP+ (EC 1.1.1.100; RXN-9528)
   no enzyme is linked to this step in the database
14. an (R)-3-hydroxydecanoyl-[acp] => a trans-Δ2-decenoyl-[acp] + H2O (EC 4.2.1.59; RXN-9655)
   enzyme: (3R)-3-hydroxydecanoyl-[acyl-carrier protein] dehydratase, encoded by fabZ (b0180); evidence: experimental, PMID 8910376. Note: The enzyme has broad substrate specificity. The reaction was shown to be reversible in an in vitro fatty acid biosynthesis system, but addition of FabI favored completion of the fatty acid elongation cycle [PMID 7592873] (see pathway fatty acid elongation -- saturated).
   enzyme: 3-hydroxydecanoyl-[acp] dehydrase, encoded by fabA (b0954); evidence: experimental, PMID 8910376
15. a trans-Δ2-decenoyl-[acp] + NADH + H+ => a decanoyl-[acp] + NAD+ (EC 1.3.1.9; RXN-9660)
   enzyme: decanoyl-[acyl-carrier-protein] reductase, encoded by fabI (b1288); evidence: experimental, PMID 8119879
16. a decanoyl-[acp] + a malonyl-[acp] + H+ => a 3-oxo-dodecanoyl-[acp] + CO2 + a holo-[acyl-carrier protein] (EC 2.3.1.179, 2.3.1.41; RXN-9531)
   enzyme: β-ketododecanoyl-[acp] synthase, encoded by fabB (b2323); evidence: experimental, PMID 8910376, 9013860
17. a 3-oxo-dodecanoyl-[acp] + NADPH + H+ => a (R)-3-hydroxydodecanoyl-[acp] + NADP+ (EC 1.1.1.100; RXN-9532)
   no enzyme is linked to this step in the database
18. a (R)-3-hydroxydodecanoyl-[acp] => a trans dodec-2-enoyl-[acp] + H2O (EC 4.2.1.59; RXN-9533)
   enzyme: (3R)-3-hydroxydodecanoyl-[acyl-carrier protein] dehydratase, encoded by fabZ (b0180); evidence: experimental, PMID 8910376. Note: The enzyme has broad substrate specificity. The reaction was shown to be reversible in an in vitro fatty acid biosynthesis system, but addition of FabI favored completion of the fatty acid elongation cycle [PMID 7592873] (see pathway fatty acid elongation -- saturated).
19. a trans dodec-2-enoyl-[acp] + NADH + H+ => a dodecanoyl-[acp] + NAD+ (EC 1.3.1.9; RXN-9661)
   enzyme: dodecanoyl-[acyl-carrier-protein] reductase, encoded by fabI (b1288); Km a trans dodec-2-enoyl-[acp] 3.3 µM; evidence: experimental, PMID 8119879, 17012233
20. a dodecanoyl-[acp] + a malonyl-[acp] + H+ => a 3-oxo-myristoyl-[acp] + CO2 + a holo-[acyl-carrier protein] (EC 2.3.1.41, 2.3.1.179; RXN-9535)
   enzyme: β-ketomeristoyl-[acp] synthase, encoded by fabB (b2323); Km a dodecanoyl-[acp] 22 µM, a malonyl-[acp] 11.5 µM, a dodecanoyl-[acp] 3.2 µM; kcat a malonyl-[acp] 0.11 /s, a dodecanoyl-[acp] 0.0566667 /s; evidence: experimental, PMID 8910376, 22017312, 7002930, 9013860. Note: E. coli FabB was shown to have an absolute requirement for an ACP substrate as the acyl donor, whereas variation in the acceptor carrier substrate had little impact on the kinetics of the reaction [PMID 22017312].
21. a 3-oxo-myristoyl-[acp] + NADPH + H+ => an (3R)-3-hydroxymyristoyl-[acp] + NADP+ (EC 1.1.1.100; RXN-9536)
   no enzyme is linked to this step in the database
22. an (3R)-3-hydroxymyristoyl-[acp] => a trans tetradec-2-enoyl-[acp] + H2O (EC 4.2.1.59; RXN-9537)
   enzyme: (3R)-3-hydroxymyristoyl-[acyl-carrier protein] dehydratase, encoded by fabZ (b0180); evidence: experimental, PMID 8910376. Note: The enzyme has broad substrate specificity. The reaction was shown to be reversible in an in vitro fatty acid biosynthesis system, but addition of FabI favored completion of the fatty acid elongation cycle [PMID 7592873] (see pathway fatty acid elongation -- saturated).
23. a trans tetradec-2-enoyl-[acp] + NADH + H+ => a myristoyl-[acp] + NAD+ (EC 1.3.1.9; RXN-9662)
   enzyme: myristoyl-[acyl-carrier-protein] reductase, encoded by fabI (b1288); evidence: experimental, PMID 8119879
24. a myristoyl-[acp] + a malonyl-[acp] + H+ => a 3-oxo-palmitoyl-[acp] + CO2 + a holo-[acyl-carrier protein] (EC 2.3.1.179, 2.3.1.41; RXN-9539)
   enzyme: β-ketopalmityl-[acp] synthase, encoded by fabB (b2323); inhibited by thiolactomycin; Km a myristoyl-[acp] 71 µM; evidence: experimental, PMID 8910376, 11959552, 7002930, 16392800
25. a 3-oxo-palmitoyl-[acp] + NADPH + H+ => an (R)-3-hydroxypalmitoyl-[acp] + NADP+ (EC 1.1.1.100; RXN-9540)
   no enzyme is linked to this step in the database
26. an (R)-3-hydroxypalmitoyl-[acp] => H2O + a trans hexadecenoyl-[acp] (EC 4.2.1.59; 4.2.1.61-RXN)
   enzyme: (3R)-3-hydroxypalmitoyl-[acyl-carrier protein] dehydratase, encoded by fabZ (b0180); evidence: experimental, PMID 8910376. Note: The enzyme has broad substrate specificity. The reaction was shown to be reversible in an in vitro fatty acid biosynthesis system, but addition of FabI favored completion of the fatty acid elongation cycle [PMID 7592873] (see pathway fatty acid elongation -- saturated).
27. a trans hexadecenoyl-[acp] + NADH + H+ => a palmitoyl-[acp] + NAD+ (EC 1.3.1.9; RXN-9663)
   enzyme: palmitoyl-[acyl-carrier-protein] reductase, encoded by fabI (b1288); evidence: experimental, PMID 8119879

Genes (7): fabG, fabZ, fabI, fabB, fabA, fabF, acpP

Identifier: PWY-5971
Synonyms: palmitate biosynthesis II (bacteria and plant cytoplasm)
Pathway class: Palmitate Biosynthesis
Evidence: experimental
References: PMID 15952903

Summary:
General Background

Fatty acids are key building blocks for the phospholipid components of cell membranes. Palmitate is one of the most common saturated fatty acids found in microorganisms, plants and animals. It was discovered by Edmond Fremy in 1840 in saponified palm oil, of which it is a major component, and hence its name.

Palmitate is synthesized by stepwise condensation of C2 units to a growing acyl chain. Each elongation cycle results in the addition of two carbons to the acyl chain, and consists of four separate reactions. The first step is the condensation of a C2 unit with the nascent [acyl carrier protein]-bound acyl (acyl-[acp]) forming a a 3-oxoacyl-[acp] and CO2. This step is followed by reduction to a (3R)-3-hydroxyacyl-[acyl-carrier protein], dehydration to a trans-2-enoyl-[acyl-carrier protein], and a final reduction to form the elongated fatty acyl-[acp]. This chain of event repeats itself several times, until the final product, a palmitoyl-[acp], is formed.

There are two basic types of fatty acid biosynthesis systems, named type I and type II. The type I system is found in animals and lower eukaryotes (see pathway palmitate biosynthesis (cytoplasm)). The mammalian system consists of a single gene product that contains all of the reaction centers required to produce a fatty acid, while the system of lower eukaryotes (such as yeast) consists of two genes, whose polypeptide products combine to form a multifunctional complex.

The type II systems are found in bacteria and plants [PMID 15952903], parasites of the Apicomplexa phylum [PMID 17112527], and mitochondria [PMID 12882974, 12654921]. The reactions in these systems are catalyzed by a series of individual soluble proteins that are each encoded by a discrete gene, and the pathway intermediates are transferred between the enzymes as thioesters of a holo-[acyl-carrier protein].

Unlike the type I system that accepts malonyl-CoA as the source of the two-carbon units, the type II systems accept only a malonyl-[acp]. In E. coli the final product of this pathway is a palmitoyl-[acp]. In some bacteria and plants, but not E. coli, the acyl moiety is released from the [acyl carrier protein] by an acyl-[acyl-carrier-protein] hydrolase (EC 3.1.2.14 or EC 3.1.2.21) [PMID 22112270, 1989513].

About This Pathway 

This pathway is an instance of the generalized fatty acid elongation pathway depicted in fatty acid elongation -- saturated. It shows the elongation of an acetoacetyl-[acp] produced by the fatty acid biosynthesis initiation reactions (shown in superpathway of fatty acid biosynthesis initiation) to produce a palmitoyl-[acp].

As noted above, the final product of the E. coli pathway is a palmitoyl-[acp]. E. coli lacks an acyl-[acyl-carrier-protein] hydrolase (EC 3.1.2.14) that releases palmitate from a palmitoyl-[acp]. Instead, the acyl chain of a palmitoyl-[acp] is transferred into membrane phospholipids by a sn-glycerol 3-phosphate acyltransferase system (see pathway CDP-diacylglycerol biosynthesis II).

Reviews: [PMID 15952903, 20662770], and Cronan, J.E. Jr., and C.O. Rock (2008) "Biosynthesis of Membrane Lipids" EcoSal 3.6.4
